Pathway figure: Ceramide Acyl Chain Length and Its Relevance to Intracellular Lipid Regulation
Paper: Ceramide Acyl Chain Length and Its Relevance to Intracellular Lipid Regulation. Qing Wei Calvin Ho, et al. Int J Mol Sci. 2022 Sep;23(17):9697. PMC9456274, F1
Automatic matches of the figure's words to Homo sapiens gene names (unchecked): CER1, CERS3, CERS5

Caption: An illustration of the different ceramides generated either through the de novo synthesis, or the salvage pathway. aCDase: acid ceramidase; nCDase: neutral ceramidase; nSMase: neutral sphingomyelinase; CerS: ceramide synthases; DES1: dihydroceramide desaturase-1; KSR: 3-ketosphinganine reductase; SPT: serine palmitoyltransferase. Created with BioRender.com.
